Glypicans (heparan sulfate proteoglycans)
Signalling relations curated in SPIKE. Organism: Homo sapiens.
family of heparan sulfate proteoglycans are anchored to the cell-surface via a covalent linkage to glycosylphosphatidylinositol

- Family with members: GPC4, GPC3, GPC5, GPC1, GPC2